EC 3.5.1.74: chenodeoxycholoyltaurine hydrolase (BRENDA)
Reaction: chenodeoxycholoyltaurine + H2O = chenodeoxycholate + taurine
Class: Hydrolases > Acting on carbon-nitrogen bonds, other than peptide bonds > In linear amides
Synonyms: CTH, hydrolase, chenodeoxychoyltaurine
KEGG pathways: Primary bile acid biosynthesis
MetaCyc pathways: bile acids deconjugation

Protein:
- isolated from human feces; Phocaeicola vulgatus, Phocaeicola vulgatus VI-31 [Kawamoto 1989]

Substrates and products:
- hydrolyzes taurine-conjugated bile acids, glycine-conjugated bile acids are no substrates; Phocaeicola vulgatus, Phocaeicola vulgatus VI-31 [Kawamoto 1989]
- no activity with glycocholic acid, glyco-7beta-cholic acid, glycodeoxycholic acid, glycochenodeoxycholic acid, glyco-beta-muricholic acid, glycoursodeoxycholic acid, glycohyocholic acid, glycohyodeoxycholic acid; Phocaeicola vulgatus, Phocaeicola vulgatus VI-31 [Kawamoto 1989]
- specificity for not only the amino acid moiety but also the steroidal moiety; Phocaeicola vulgatus, Phocaeicola vulgatus VI-31 [Kawamoto 1989]
- substrate specificity; Phocaeicola vulgatus, Phocaeicola vulgatus VI-31 [Kawamoto 1989]
- tauro (3alpha,5beta,7beta,12alpha)-3,7,12-trihydroxycholan-24-oic amide + H2O -> taurine + (3alpha,5beta,7beta,12alpha)-3,7,12-trihydroxycholan-24-oic acid (0.5% of activity compared to taurochenodeoxycholic acid); Phocaeicola vulgatus [Kawamoto 1989]
- tauro-beta-muricholic acid + H2O -> taurine + beta-muricholic acid (62% of activity compared to taurochenodeoxycholic acid); Phocaeicola vulgatus [Kawamoto 1989]
- taurochenodeoxycholic acid + H2O -> chenodeoxycholate + taurine (best substrate); Phocaeicola vulgatus, Phocaeicola vulgatus VI-31 [Kawamoto 1989]
- taurocholic acid + H2O -> taurine + cholic acid (2.8% of activity compared to taurochenodeoxycholic acid); Phocaeicola vulgatus [Kawamoto 1989]
- taurodeoxycholic acid + H2O -> taurine + deoxycholic acid (31% of activity compared to taurochenodeoxycholic acid); Phocaeicola vulgatus [Kawamoto 1989]
- taurohyocholic acid + H2O -> taurine + hyocholic acid (24% of activity compared to taurochenodeoxycholic acid); Phocaeicola vulgatus [Kawamoto 1989]
- taurohyodeoxycholic acid + H2O -> taurine + hyodeoxycholic acid (36% of activity compared to taurochenodeoxycholic acid); Phocaeicola vulgatus [Kawamoto 1989]
- tauroursodeoxycholic acid + H2O -> taurine + ursodeoxycholic acid (56% of activity compared to taurochenodeoxycholic acid); Phocaeicola vulgatus [Kawamoto 1989]

Activators (+):
- dithiothreitol (0.1-1 mM: slight activation, 10 mM: high activation); Phocaeicola vulgatus [Kawamoto 1989]

Inhibitors (-):
- dithiodipyridine (0.1 mM: 15.9% inhibition, 1 mM: 50.2% inhibition, 10 mM: complete inhibition); Phocaeicola vulgatus [Kawamoto 1989]
- N-ethylmaleimide (0.1 mM: 3.5% inhibition, 1 mM: 27.4% inhibition, 10 mM: 90.8% inhibition); Phocaeicola vulgatus [Kawamoto 1989]
- p-hydroxymercuribenzoate (0.00001 mM: 4% inhibition, 0.0001 mM: 60% inhibition, 0.001 mM: complete inhibition); Phocaeicola vulgatus [Kawamoto 1989]
- sulfhydryl reagents; Phocaeicola vulgatus [Kawamoto 1989]

KM:
- kinetic properties; Phocaeicola vulgatus [Kawamoto 1989]

Specific activity:
- 0.11 µmol/min/mg (substrate: tauro-7beta-cholic acid); Phocaeicola vulgatus [Kawamoto 1989]
- 0.69 µmol/min/mg (substrate: taurocholic acid); Phocaeicola vulgatus [Kawamoto 1989]
- 13.68 µmol/min/mg (substrate: tauroursodeoxycholic acid); Phocaeicola vulgatus [Kawamoto 1989]
- 15.15 µmol/min/mg (substrate: tauro-beta-muricholic acid); Phocaeicola vulgatus [Kawamoto 1989]
- 24.45 µmol/min/mg (substrate: taurochenodeoxycholic acid); Phocaeicola vulgatus [Kawamoto 1989]
- 5.86 µmol/min/mg (substrate: taurohyocholic acid); Phocaeicola vulgatus [Kawamoto 1989]
- 7.56 µmol/min/mg (substrate: taurodeoxycholic acid); Phocaeicola vulgatus [Kawamoto 1989]
- 8.74 µmol/min/mg (substrate: taurohyodeoxycholic acid); Phocaeicola vulgatus [Kawamoto 1989]

Subunits:
- tetramer (4 * 36000, SDS-PAGE); Phocaeicola vulgatus [Kawamoto 1989]

Molecular weight:
- 140000 Da (gel filtration); Phocaeicola vulgatus [Kawamoto 1989]
- 36000 Da (4 * 36000, SDS-PAGE); Phocaeicola vulgatus [Kawamoto 1989]

pH optimum:
- 5.6-6.4 (broad pH-optimum); Phocaeicola vulgatus [Kawamoto 1989]

Temperature optimum:
- 37 °C (assay at); Phocaeicola vulgatus [Kawamoto 1989]

Thermal stability:
- 20 °C (48 h stable at); Phocaeicola vulgatus [Kawamoto 1989]

Storage:
- -20°C, stable for 1 month without any loss of activity; Phocaeicola vulgatus [Kawamoto 1989]

Purification:
- strain VI-31; Phocaeicola vulgatus [Kawamoto 1989]

Names used:
- CTH; Phocaeicola vulgatus [Kawamoto 1989]

References:
[Kawamoto 1989] Kawamoto, K.; Horibe, I.; Uchida, K. Purification and characterization of a new hydrolase for conjugated bile acids, chenodeoxycholyltaurine hydrolase, from Bacteroides vulgatus (1989), J. Biochem., 106, 1049-1053.